EC 3.2.1.166: heparanase (BRENDA) (part 1 of 4)
Reaction: endohydrolysis of (1->4)-beta-D-glycosidic bonds of heparan sulfate chains in heparan sulfate proteoglycan
Class: Hydrolases > Glycosylases > Glycosidases, i.e. enzymes that hydrolyse O- and S-glycosyl compounds
Synonyms: C1A heparanase, heparan sulfate glycosidase, heparanase, heparanase 1, heparanase-1, HPA, Hpa1, Hpa1 heparanase, HPSE, T5
KEGG pathways: Glycosaminoglycan degradation

Bame, K.J.; Hassall, A.; Sanderson, C.; Venkatesan, I.; Sun, C. Partial purification of heparanase activities in Chinese hamster ovary cells: evidence for multiple intracellular heparanases (1998), Biochem. J., 336, 191-200.
Organisms: Cricetulus griseus
Substrates and products: heparan sulfate proteoglycan + H2O -> heparan sulfate fragment + truncated heparan sulfate proteoglycan (heparan sulphate fragments generated are dependent on the pH of the reaction. at pH 6.5, both enzymes generate 9000 Da products, while at pH 5.5 the shorter 6000 Da glycosaminoglycans are produced)
Source tissue: CHO cell
Purification: partial

McKenzie, E.; Young, K.; Hircock, M.; Bennett, J.; Bhaman, M.; Felix, R.; Turner, P.; Stamps, A.; McMillan, D.; Saville, G.; Ng, S.; Mason, S.; Snell, D.; Schofield, D.; Gong, H.; Townsend, R.; Gallagher, J.; Page, M.; Parekh, R.; Stubberfield, C. Biochemical characterization of the active heterodimer form of human heparanase (Hpa1) protein expressed in insect cells (2003), Biochem. J., 373, 423-435.
Organisms: Homo sapiens
Protein: HPSE (Q9Y251)
Substrates and products: heparan sulphate proteoglycan + H2O -> heparan sulfate fragment + truncated heparan sulfate proteoglycan
Post-translational modification: glycoprotein (glycosylation of Hpa1 is essential for solubility); proteolytic modification (Hpa1 protein is initially synthesized as an inactive 65000 Da proenzyme and subsequently activated by proteolytic cleavage to generate an active heterodimer of 8000 Da and 50000 Da polypeptides)
Subunits: heterodimer
pH optimum: 5
pH range: 4-5.5 (pH 4.0: about 80% of maximal activity, pH 5.5: about 60% of maximal activity. pH 7.0: about 20% of maximal activity)
Storage: 4°C, loss of 50% activity after storage for 1 year, recombinantly expressed enzyme
Cloning: insect cell expression system is used for the generation of large amounts of recombinant protein of high specific activity. Individual subunits are cloned into baculoviral secretory vectors and coexpressed in insect cells
Names used: Hpa1

Hulett, M.D.; Hornby, J.R.; Ohms, S.J.; Zuegg, J.; Freeman, C.; Gready, J.E.; Parish, C.R. Identification of active-site residues of the pro-metastatic endoglycosidase heparanase (2000), Biochemistry, 39, 15659-15667.
Organisms: Homo sapiens
Protein: HPSE (Q9Y251)
Substrates and products: heparan sulfate + H2O -> heparan sulfate fragment + truncated heparan sulfate proteoglycan (catalytic mechanism that involves two conserved acidic residues, a putative proton donor at Glu225 and a nucleophile at Glu343)
Variants: D367A (mutant enzyme is not expressed); Q225A (mutation results in the complete loss of heparanase activity); Q343A (mutation results in the complete loss of heparanase activity); Q378A (mutation does not reduce activity); Q396A (mutation does not reduce activity)
Cloning: expression in COS-7 cells

Zhao, H.; Liu, H.; Chen, Y.; Xin, X.; Li, J.; Hou, Y.; Zhang, Z.; Zhang, X.; Xie, C.; Geng, M.; Ding, J. Oligomannurarate sulfate, a novel heparanase inhibitor simultaneously targeting basic fibroblast growth factor, combats tumor angiogenesis and metastasis (2006), Cancer Res., 66, 8779-8787.
Organisms: Homo sapiens
Protein: HPSE (Q9Y251) (recombinant)
Substrates and products: heparan sulfate proteoglycan + H2O -> heparan sulfate fragment + truncated heparan sulfate proteoglycan
Inhibitors (-): oligomannurarate sulfate (the heparanase inhibitor simultaneously targets basic fibroblast growth factor, combats tumor angiogenesis and metastasis. The inhibitor is a promising candidate agent for cancer therapy)

Klipper, E.; Tatz, E.; Kisliouk, T.; Vlodavsky, I.; Moallem, U.; Schams, D.; Lavon, Y.; Wolfenson, D.; Meidan, R. Induction of heparanase in bovine granulosa cells by luteinizing hormone: possible role during the ovulatory process (2009), Endocrinology, 150, 413-421.
Organisms: Bos taurus
Natural substrates and products: heparan sulfate proteoglycan + H2O -> heparan sulfate fragment + truncated heparan sulfate proteoglycan
Substrates and products: heparan sulfate proteoglycan + H2O -> heparan sulfate fragment + truncated heparan sulfate proteoglycan (HPSE may play a role in ovulation)
Source tissue: granulosa cell (induction of heparanase by luteinizing hormone)
Names used: HPSE

Bame, K.J. Heparanases: endoglycosidases that degrade heparan sulfate proteoglycans (2001), Glycobiology, 11, 91R-98R.
Organisms: Cricetulus griseus, Homo sapiens
Protein: HPSE (Q9Y251) [Homo sapiens]
Natural substrates and products: heparan sulfate proteoglycan + H2O -> heparan sulfate fragment + truncated heparan sulfate proteoglycan (heparanase cleaves the heparan sulfate glycosaminoglycans from proteoglycan core proteins and degrades them to small oligosaccharides. Inside cells, the enzyme is important for the normal catabolism of heparan sulfate proteoglycans, generating glycosaminoglycan fragments that are then transported to lysosomes and completely degraded. When secreted, heparanase degrades basement membrane heparan sulfate glycosaminoglycans at sites of injury or inflammation, allowing extravasion of immune cells into nonvascular spaces and releasing factors that regulate cell proliferation and angiogenesis. At physiological pH the enzyme binds to the extracellular matrix of cell surface heparan sulfate proteolycan but is inactive. When the pH is lowered, which could occur at sites of inflammation or matrix damage, the bound enzyme becomes active and cleaves the heparan sulfate proteoglycan it is bound to) [Homo sapiens]; heparan sulfate proteolycan + H2O -> heparan sulfate fragment + truncated heparan sulfate proteoglycan [Cricetulus griseus]
Substrates and products: heparan sulfate proteoglycan + H2O -> heparan sulfate fragment + truncated heparan sulfate proteoglycan (cleavage of the beta-1,4-glycosidic bond between a D-glucuronate and a D-glucosamine in heparan sulfate. Cleavage to short chains of 6000-8000 Da. 2-O-sulfate groups are not required for C1A heparanase to recognize and degrade the substrate) [Cricetulus griseus]; heparan sulfate proteoglycan + H2O -> heparan sulfate fragment + truncated heparan sulfate proteoglycan (cleavage to 5000 Da oligosaccharides) [Homo sapiens]; heparin sulfate + H2O -> ? (cleavage to 5000 Da oligosaccharides) [Homo sapiens]
Inhibitors (-): basic fibroblast growth factor [Cricetulus griseus]; no inhibition by basic fibroblast growth factor [Homo sapiens]
Source tissue: blood platelet [Homo sapiens]; CHO cell [Cricetulus griseus]; highly expressed in tumors and metastatic cell lines derived from a variety of tissues [Homo sapiens]
Post-translational modification: glycoprotein (synthesized as an inactive 65000 Da glycoprotein that is cleaved at the N-terminus to generate the active enzyme) [Cricetulus griseus, Homo sapiens]; proteolytic modification (synthesized as an inactive 65000 Da glycoprotein that is cleaved at the N-terminus to generate the active enzyme) [Cricetulus griseus, Homo sapiens]
pH optimum: 5.5-5.8 [Cricetulus griseus, Homo sapiens]
Names used: C1A heparanase [Cricetulus griseus]; Hpa1 heparanase [Homo sapiens]

Dredge, K.; Hammond, E.; Davis, K.; Li, C.P.; Liu, L.; Johnstone, K.; Handley, P.; Wimmer, N.; Gonda, T.J.; Gautam, A.; Ferro, V.; Bytheway, I. The PG500 series: novel heparan sulfate mimetics as potent angiogenesis and heparanase inhibitors for cancer therapy (2010), Invest. New Drugs, 28, 276-283.
Organisms: Homo sapiens
Protein: HPSE (Q9Y251)
Inhibitors (-): the PG500 series of heparan sulfate mimetics potently block the enzymatic activity of heparanase (fully sulfated, single entity oligosaccharides attached to a lipophilic moiety, which have been optimized for drug development)
Ki: PG517: 162 nM, PG518: 59 nM, PG536: 6 nM, PG537: 6 nM, PG545: 6 nM, PG546: 4 nM, PG547: 16 nM, PG554: 9 nM, PG561: 11 nM, PG562: 9 nM, PI-88: 8 nM

Pikas, D.S.; Li, J.P.; Vlodavsky, I.; Lindahl, U. Substrate specificity of heparanases from human hepatoma and platelets (1998), J. Biol. Chem., 273, 18770-18777.
Organisms: Homo sapiens
Protein: HPSE (Q9Y251)
Substrates and products: heparin octasaccharide + H2O -> ? (cleavage of the single beta-D-glucuronidic linkage in a heparin-derived octasaccharide with high affinity for antithrombin); a capsular polysaccharide from Escherichia coli K5, with the same (-GlcUA-(beta-1,4)-GlcNAc-(alpha-1,4)-)n structure as the unmodified backbone of heparan sulfate, resists heparanase degradation in its native state as well as after chemical N-deacetylation/N-sulfation or partial enzymatic C-5 epimerization of beta-D-GlcUA to alpha-L-idopyranuronic acid. By contrast, a chemically O-sulfated (but still N-acetylated) K5 derivative is susceptible to heparanase cleavage. O-Sulfate groups, but not N-sulfate or alpha-L-idopyranuronic acid residues are essential for substrate recognition by the heparanase. Selective O-desulfation of the heparin octasaccharide implicates a 2-O-sulfate group on a hexuronic acid residue located two monosaccharide units from the cleavage site, toward the reducing end
Source tissue: blood platelet; SK-HEP-1 cell

Toyoshima, M.; Nakajima, M. Human heparanase. Purification, characterization, cloning, and expression (1999), J. Biol. Chem., 274, 24153-24160.
Organisms: Homo sapiens
Protein: HPSE (Q9Y251)
Substrates and products: heparan sulfate proteoglycan + H2O -> heparan sulfate fragment + truncated heparan sulfate proteoglycan (the average molecular mass of the degradation products is determined to be 2000030000 Da)
pH optimum: 4.2
pH range: 4.2-6 (pH 4.2: maximal activity, pH 6.0: about 50% of maximal activity. No significant activity is observed below pH 3.5 and above pH 7.0)
Cloning: NIH3T3 and COS-7 cells stably transfected with pBK-CMV expression vectors

Fairbanks, M.B.; Mildner, A.M.; Leone, J.W.; Cavey, G.S.; Mathews, W.R.; Drong, R.F.; Slightom, J.L.; Bienkowski, M.J.; Smith, C.W.; Bannow, C.A.; Heinrikson, R.L. Processing of the human heparanase precursor and evidence that the active enzyme is a heterodimer (1999), J. Biol. Chem., 274, 29587-29590.
Organisms: Homo sapiens
Protein: HPSE (Q9Y251)
Source tissue: blood platelet
Post-translational modification: proteolytic modification (the 8000 Da and 50000 Da chains which make up the active enzyme reside, respectively, at the NH2-terminal and COOH-terminal regions of the inactive precursor, proheparanase. The heparanase heterodimer is produced by excision and loss of an internal linking segment)
Subunits: dimer (1 * 50000 + 1 * 80000, SDS-PAGE)
Molecular weight: 50000 Da (1 * 50000 + 1 * 80000, SDS-PAGE); 80000 Da (1 * 50000 + 1 * 80000, SDS-PAGE)

Goldshmidt, O.; Zcharia, E.; Aingorn, H.; Guatta-Rangini, Z.; Atzmon, R.; Michal, I.; Pecker, I.; Mitrani, E.; Vlodavsky, I. Expression pattern and secretion of human and chicken heparanase are determined by their signal peptide sequence (2001), J. Biol. Chem., 276, 29178-29187.
Organisms: Gallus gallus
Natural substrates and products: heparan sulfate proteoglycan + H2O -> heparan sulfate fragment + truncated heparan sulfate proteoglycan (the heparanase enzyme may play a role in cell migration occurring both at the very early stages of embryogenesis and later on in morphogenesis of the cardiovascular and nervous systems)
Substrates and products: heparan sulfate proteoglycan + H2O -> heparan sulfate fragment + truncated heparan sulfate proteoglycan
Inhibitors (-): heparin
Localisation: cell surface (the signal peptide sequence accounts for the chicken heparanase being readily secreted and localized in close proximity to the cell surface)
Source tissue: embryo (both the chicken heparanase mRNA and protein are expressed 12 h post fertilization, in cells migrating from the epiblast and forming the hypoblast layer. Later on 72 h, the enzyme is preferentially expressed in cells of the developing vascular and nervous systems); kidney
Post-translational modification: glycoprotein (4 potential N-glycosylation sites); proteolytic modification (the full-length chicken heparanase cDNA encodes a 60000 Da proenzyme that is processed at the N-terminus into a 45000 Da highly active enzyme. The signal peptide sequence accounts for the chicken heparanase being readily secreted and localized in close proximity to the cell surface)

Okada, Y.; Yamada, S.; Toyoshima, M.; Dong, J.; Nakajima, M.; Sugahara, K. Structural recognition by recombinant human heparanase that plays critical roles in tumor metastasis. Hierarchical sulfate groups with different effects and the essential target disulfated trisaccharide sequence (2002), J. Biol. Chem., 277, 42488-42495.
Organisms: Homo sapiens
Protein: HPSE (Q9Y251)
Substrates and products: 4-deoxy-alpha-L-threo-hex-4-enepyranosyluronic acid 2-sulfate-(beta-1,4)-GlcN-2-N-sulfate-6-O-sulfate-(alpha-1,4)-GlcUA-(beta-1,4)-GlcN-2-N-sulfate-6-O-sulfate-(alpha-1,4)-GlcUA-(beta-1,4)-GlcN-2-N-sulfate-6-O-sulfate + H2O -> 4-deoxy-alpha-L-threo-hex-4-enepyranosyluronic acid 2-sulfate-(beta-1,4)-GlcN-2-N-sulfate-6-O-sulfate-(alpha-1,4)-GlcUA-(beta-1,4)-GlcN-2-N-sulfate-6-O-sulfate-(alpha-1,4)-GlcUA + GlcN-2-N-sulfate-6-O-sulfate (more than 95% cleavage); 4-deoxy-alpha-L-threo-hex-4-enepyranosyluronic acid 2-sulfate-(beta-1,4)-GlcN-2-N-sulfate-6-O-sulfate-(alpha-1,4)-IdoUA-(beta-1,4)-GlcNAc-6-O-sulfate-(alpha-1,4)-GlcUA-(beta-1,4)-GlcN-2-N-sulfate-3-O-sulfate-6-O-sulfate + H2O -> 4-deoxy-alpha-L-threo-hex-4-enepyranosyluronic acid 2-sulfate-(beta-1,4)-GlcN-2-N-sulfate-6-O-sulfate-(alpha-1,4)-IdoUA-(beta-1,4)-GlcNAc-6-O-sulfate-(alpha-1,4)-GlcUA + GlcN-2-N-sulfate-3-O-sulfate-6-O-sulfate (26% cleavage); 4-deoxy-alpha-L-threo-hex-4-enepyranosyluronic acid 2-sulfate-(beta-1,4)-GlcN-2-N-sulfate-6-O-sulfate-(alpha-1,4)-IdoUA-(beta-1,4)-GlcNAc-6-O-sulfate-(alpha-1,4)-GlcUA-(beta-1,4)-GlcN-2-N-sulfate-6-O-sulfate + H2O -> 4-deoxy-alpha-L-threo-hex-4-enepyranosyluronic acid 2-sulfate-(beta-1,4)-GlcN-2-N-sulfate-6-O-sulfate-(alpha-1,4)-IdoUA-(beta-1,4)-GlcNAc-6-O-sulfate-(alpha-1,4)-GlcUA + GlcN-2-N-sulfate-6-O-sulfate (85% cleavage); 4-deoxy-alpha-L-threo-hex-4-enepyranosyluronic acid-(beta-1,4)-GlcN-2-N-sulfate-6-O-sulfate-(alpha-1,4)-GlcUA-(beta-1,4)-GlcN-2-N-sulfate-6-O-sulfate + H2O -> 4-deoxy-alpha-L-threo-hex-4-enepyranosyluronic acid-(beta-1,4)-GlcN-2-N-sulfate-6-O-sulfate-(alpha-1,4)-GlcUA + GlcN-2-N-sulfate-6-O-sulfate (40% cleavage); 4-deoxy-alpha-L-threo-hex-4-enepyranosyluronic acid-(beta-1,4)-GlcN-2-N-sulfate-6-O-sulfate-(alpha-1,4)-GlcUA-(beta-1,4)-GlcN-2-N-sulfate-6-O-sulfate-(alpha-1,4)-GlcUA-(beta-1,4)-GlcN-2-N-sulfate-6-O-sulfate + H2O -> 4-deoxy-alpha-L-threo-hex-4-enepyranosyluronic acid-(beta-1,4)-GlcN-2-N-sulfate-6-O-sulfate-(alpha-1,4)-GlcUA-(beta-1,4)-GlcN-2-N-sulfate-6-O-sulfate-(alpha-1,4)-GlcUA + GlcN-2-N-sulfate-6-O-sulfate (more than 95% cleavage); 4-deoxy-alpha-L-threo-hex-4-enepyranosyluronic acid-(beta-1,4)-GlcNAc-6-O-sulfate-(alpha-1,4)-GlcUA-(beta-1,4)-GlcN-2-N-sulfate-3-O-sulfate + H2O -> 4-deoxy-alpha-L-threo-hex-4-enepyranosyluronic acid-(beta-1,4)-GlcNAc-6-O-sulfate-(alpha-1,4)-GlcUA + GlcN-2-N-sulfate-3-O-sulfate (21% cleavage); 4-deoxy-alpha-L-threo-hex-4-enepyranosyluronic acid-2-O-sulfate-(beta-1,4)-GlcN-2-N-sulfate-(alpha-1,4)-GlcUA-(beta-1,4)-GlcN-2-N-sulfate-6-O-sulfate + H2O -> 4-deoxy-alpha-L-threo-hex-4-enepyranosyluronic acid-2-O-sulfate-(beta-1,4)-GlcN-2-N-sulfate-(alpha-1,4)-GlcUA + GlcN-2-N-sulfate-6-O-sulfate (44% cleavage); 4-deoxy-alpha-L-threo-hex-4-enepyranosyluronic acid-2-O-sulfate-(beta-1,4)-GlcN-2-N-sulfate-6-O-sulfate-(alpha-1,4)-GlcUA-(beta-1,4)-GlcN-2-N-sulfate-6-O-sulfate + H2O -> 4-deoxy-alpha-L-threo-hex-4-enepyranosyluronic acid-2-O-sulfate-(beta-1,4)-GlcN-2-N-sulfate-6-O-sulfate-(alpha-1,4)-GlcUA + GlcN-2-N-sulfate-6-O-sulfate (more than 95% cleavage); 4-deoxy-alpha-L-threo-hex-4-enepyranosyluronic acid-2-O-sulfate-(beta-1,4)-GlcN-2-N-sulfate-6-O-sulfate-(alpha-1,4)-IdoUA-(beta-1,4)-GlcNAc-6-O-sulfate-(alpha-1,4)-GlcUA-(beta-1,4)-GlcN-2-N-sulfate + H2O -> 4-deoxy-alpha-L-threo-hex-4-enepyranosyluronic acid-2-O-sulfate-(beta-1,4)-GlcN-2-N-sulfate-6-O-sulfate-(alpha-1,4)-IdoUA-(beta-1,4)-GlcNAc-6-O-sulfate-(alpha-1,4)-GlcUA + GlcN-2-N-sulfate (59% cleavage); 4-deoxy-alpha-L-threo-hex-4-enepyranosyluronic acid-2-O-sulfate-(beta-1,4)-GlcN-2-N-sulfate-6-O-sulfate-(alpha-1,4)-IdoUA-(beta-1,4)-GlcNAc-6-O-sulfate-(alpha-1,4)-GlcUA-(beta-1,4)-GlcN-2-N-sulfate-3-O-sulfate + H2O -> 4-deoxy-alpha-L-threo-hex-4-enepyranosyluronic acid-2-O-sulfate-(beta-1,4)-GlcN-2-N-sulfate-6-O-sulfate-(alpha-1,4)-IdoUA-(beta-1,4)-GlcNAc-6-O-sulfate-(alpha-1,4)-GlcUA + GlcN-2-N-sulfate-3-O-sulfate (60% cleavage); 4-deoxy-alpha-L-threo-hex-4-enepyranosyluronic acid-2-O-sulfate-(beta-1,4)-GlcN-2-N-sulfate-6-O-sulfate-(alpha-1,4)-IdoUA-2-O-sulfate-(beta-1,4)-GlcNAc-(alpha-1,4)-GlcUA-(beta-1,4)-GlcN-2-N-sulfate-6-O-sulfate + H2O -> 4-deoxy-alpha-L-threo-hex-4-enepyranosyluronic acid-2-O-sulfate-(beta-1,4)-GlcN-2-N-sulfate-6-O-sulfate-(alpha-1,4)-IdoUA-2-O-sulfate-(beta-1,4)-GlcNAc-(alpha-1,4)-GlcUA + GlcN-2-N-sulfate-6-O-sulfate (30% cleavage)
Substrates and products: 4-deoxy-alpha-L-threo-hex-4-enepyranosyluronic acid-2-sulfate-(beta-1,4)-GlcN-2-N-sulfate-6-O-sulfate-(alpha-1,4)-GlcUA-(beta-1,4)-GlcN-2-N-sulfate-6-O-sulfate + H2O -> 4-deoxy-alpha-L-threo-hex-4-enepyranosyluronic acid-2-sulfate-(beta-1,4)-GlcN-2-N-sulfate-6-O-sulfate-(alpha-1,4)-GlcUA + GlcN-2-N-sulfate-6-O-sulfate (56% cleavage); endo-beta-D-glucuronidase activity of the heparanase is dependent on the size and high sulfation of the oligosaccharide substrates. The GlcN-2-N-sulfate residue on reducing side of the target GlcUA is an essential but not sufficient requirement. The GlcN-3-sulfate residue on the reducing side of the target GlcUA exhibits a promoting effect in a relatively low sulfated sequence but an inhibitory effect in a highly sulfated sequence. The 6-O-sulfated group on the nonreducing side GlcN residue of the target GlcUA is an important but not absolute requirement. A iduronic acid-2-sulfate residue located two sugar residues away from the target GlcUA residue toward the reducing side is not an absolute requirement

Gong, F.; Jemth, P.; Escobar Galvis, M.L.; Vlodavsky, I.; Horner, A.; Lindahl, U.; Li, J.P. Processing of macromolecular heparin by heparanase (2003), J. Biol. Chem., 278, 35152-35158.
Organisms: Homo sapiens
Protein: HPSE (Q9Y251) (recombinant)
Substrates and products: heparin + H2O -> ? (heparanase cleaves macromolecular heparin at multiple sites. Heparanase primarily cleaves target structures distinct from the antithrombin-binding sequence)
Inhibitors (-): heparin (commercial heparin is a powerful inhibitor of heparanase action toward antithrombin-binding oligosaccharides)
IC50: 0.00002 mM for heparin (heparanase action toward antithrombin-binding oligosaccharides)

Levy-Adam, F.; Abboud-Jarrous, G.; Guerrini, M.; Beccati, D.; Vlodavsky, I.; Ilan, N. Identification and characterization of heparin/heparan sulfate binding domains of the endoglycosidase heparanase (2005), J. Biol. Chem., 280, 20457-20466.
Organisms: Homo sapiens
Protein: HPSE (Q9Y251)
Substrates and products: heparan sulfate proteoglycan + H2O -> heparan sulfate fragment + truncated heparan sulfate proteoglycan
Inhibitors (-): Lys-Lys-Asp-Cys (0.025 mM or above)
Variants: deletion mutants lacking heparin binding domains (Lys158-Asn162 or Gln270-Lys280) exhibit no enzymatic activity

Vreys, V.; David G. Mammalian heparanase: what is the message? (2007), J. Cell. Mol. Med., 11, 427-452.
Organisms: Homo sapiens
Protein: HPSE (Q9Y251)
Natural substrates and products: heparan sulfate proteoglycan + H2O -> heparan sulfate fragment + truncated heparan sulfate proteoglycan (role for heparanase-1 in tissue morphogenesis, regeneration and repair during embryonic development and in the adult. Heparanase-1 may contribute to these processes by its effects on remodelling of extracellular matrix, cell migration, adhesion and proliferation. Heparanase-1 contributes to tumour growth by supporting cell survival under stress conditions)
Substrates and products: heparan sulfate proteoglycan + H2O -> heparan sulfate fragment + truncated heparan sulfate proteoglycan (the enzyme is an endo-beta-D-glucuronidase producing glucuronic acid or an iduronic acid at the newly formed reducing terminus. Heparanase-1 cuts macromolecular heparin into fragments of 500020000 Da. Infrequent enzyme cleavage sites may be due to either the recognition of a single, unusual modification in the heparin/HS chains or the requirement of a specific extended carbohydrate sequence for the cleavage); heparin + H2O -> ?
Inhibitors (-): oligomannurarate sulphate
Localisation: extracellular (heparanase-1 is mostly an intracellular, lysosomal enzyme. Only in cases where the receptor-system is absent or defective, the enzyme accumulates extracellularly. The presence of extracellular (active) heparanase-1 seems to be tightly regulated and restricted by at least two independent mechanisms, on one hand by regulated secretion and on the other hand by lipoprotein receptor-related proteins mediated (re-)uptake); lysosome (heparanase-1 is mostly an intracellular, lysosomal enzyme. Only in cases where the receptor-system is absent or defective, the enzyme accumulates extracellularly. The enzyme is stored within the acidic compartments in a stable form. Active enzyme can be secreted from intracellular compartments in response to a proper and effective stimulus); nucleus (the latent (65000 Da) and active (50000 Da) forms of human heparanase-1 accumulate in the nucleus of non-transfected human breast carcinoma cells and in the nucleus of glioma cells that are transfected or uploaded with exogenous human heparanase-1. The amount of nuclear heparanase-1 is up to 7% of the total levels found in the cytosol); specific granule (in blood-borne cells, active heparanase-1 is stored in specific granules, but in response to chemoattractants or inflammatory stimuli it is redistributed to the cell surface and released by degranulation)
Source tissue: blood serum (elevated levels of heparanasen activity are detected in sera and urine samples of patients suffering from diabetic nephropathy or aggressive metastatic disease); bone marrow (elevated level of heparanase-activity in bone marrow plasma of myeloma patients); breast cancer cell (express high levels of endogenous heparanase-1); capillary (elevated expression of human heparanase-1 protein occurs in endothelial cells of sprouting capillaries and small vessels in the vicinity of a tumour, but not of mature, quiescent blood vessels); embryo (heparanase-1 mRNA and protein are expressed in the liver and colon of 18-week and 22-week human foetuses, but not in the corresponding mature tissues); glioma cell; keratinocyte (under normal conditions, heparanase-1 expression is restricted primarily to placental trophoblasts, blood-borne cells and keratinocytes); MCF-7 cell; highly metastatic cells and tumours often show elevated expression of heparanase-1 in comparison with their non-invasive counterparts and normal tissues; placenta (under normal conditions, heparanase-1 expression is restricted primarily to placental trophoblasts, blood-borne cells and keratinocytes); urine (elevated level of heparanase-activity is detected in sera and urine samples of patients suffering from diabetic nephropathy or aggressive metastatic disease)
Post-translational modification: glycoprotein (the enzyme contains six N-linked oligosaccharides); proteolytic modification (heparanase-1 is synthesized as an inactive precursor of about 65000 Da that subsequently undergoes proteolytic cleavage, yielding 8000 Da and 50000 Da protein subunits that heterodimerize to form the active enzyme. The protein contains a putative N-terminal signal peptide (Met1-Ala35) and a C-terminal hydrophobic region (Pro515-Ile534))
Subunits: heterodimer (1 * 50000 + 1 * 8000)
Molecular weight: 8000 Da (1 * 50000 + 1 * 8000); 50000 Da (1 * 50000 + 1 * 8000)
pH optimum: 5.5-6
pH range: 3.5-7 (no significant activity below pH 3.5 and above pH 7.0)
Application: medicine (heparanase-1 is an approach towards developing new therapeutics suitable for the treatment of cancer or inflammatory diseases. The identification of only a single predominant functional heparanase suggests that if its activity can be inhibited, other heparanases may not be available to cover for it. Heparanase-inhibiting compounds might interfere with physiological processes such as wound healing and tissue-repair)
Names used: heparanase-1

Bernard, D.; Mehul, B.; Delattre, C.; Simonetti, L.; Thomas-Collignon, A.; Schmidt, R. Purification and characterization of the endoglycosidase heparanase 1 from human plantar stratum corneum: a key enzyme in epidermal physiology? (2001), J. Invest. Dermatol., 117, 1266-1273.
Organisms: Homo sapiens
Natural substrates and products: heparan sulfate proteoglycan + H2O -> heparan sulfate fragment + truncated heparan sulfate proteoglycan (heparanase 1 has multiple physiologic functions in the epidermis. It plays an important role in epidermal differentiation, possibly by modulating the liberation of heparan sulfate bound (growth) factors. In the stratum corneum, the endoglycosidase activity of heparanase 1 might be indispensable and represent the first step in the desquamation process and in Langerhans cells, its catalytic activity is required for the trans-tissue migration of these cells)
Substrates and products: heparan sulfate proteoglycan + H2O -> heparan sulfate fragment + truncated heparan sulfate proteoglycan
Source tissue: epidermis; stratum corneum (plantar stratum corneum)
Names used: heparanase 1; Hpa1

Navarro, F.P.; Fares, R.P.; Sanchez, P.E.; Nadam, J.; Georges, B.; Moulin, C.; Morales, A.; Pequignot, J.M.; Bezin, L. Brain heparanase expression is up-regulated during postnatal development and hypoxia-induced neovascularization in adult rats (2008), J. Neurochem., 105, 34-45.
Organisms: Rattus norvegicus
Source tissue: brain (heparanase protein is mainly detected in neurons. Heparanase transcript and protein reach their greatest levels at early postnatal stages, in particular within the neocortex. At adulthood the increased heparanase transcript level correlates in the hippocampus with enhanced angiogenesis following repeated hypoxia exposures. Potential importance of heparanase in brain homeostasis); PC-12 cell (increased heparanase expression during NGF-induced neuronal differentiation in PC12 cells)

Schubert, S.Y.; Ilan, N.; Shushy, M.; Ben-Izhak, O.; Vlodavsky, I.; Goldshmidt, O. Human heparanase nuclear localization and enzymatic activity (2004), Lab. Invest., 84, 535-544.
Organisms: Homo sapiens, Rattus norvegicus
Protein: HPSE (Q9Y251) [Homo sapiens]
Substrates and products: heparan sulfate proteoglycan + H2O -> heparan sulfate fragment + truncated heparan sulfate proteoglycan [Rattus norvegicus, Homo sapiens]
Localisation: nucleus (heparanase is translocated into the cell nucleus where it may degrade the nuclear heparan sulfate and thereby affect nuclear functions. 7% of the cytosolic enzyme. Nuclear heparanase colocalizes with nuclear heparan sulfate and is enzymaticaly active) [Rattus norvegicus, Homo sapiens]
Source tissue: breast cancer cell [Homo sapiens]; C6 glioma cell [Rattus norvegicus]; SMG-C6 cell [Rattus norvegicus]; U-87MG cell [Homo sapiens]

Vlodavsky, I.; Friedmann, Y.; Elkin, M.; Aingorn, H.; Atzmon, R.; Ishai-Michaeli, R.; Bitan, M.; Pappo, O.; Peretz, T.; Michal, I.; Spector, L.; Pecker, I. Mammalian heparanase: gene cloning, expression and function in tumor progression and metastasis (1999), Nat. Med., 5, 793-802.
Organisms: Homo sapiens
Source tissue: breast cancer cell line (metastatic breast carcinoma cell lines show a substantial increase in hpa gene expression); MDA-MB-231 cell; MDA-MB-435 cell; no expression in MCF-7 cells; placenta; SK-HEP-1 cell
Cloning: expression of the cloned cDNA in insect and mammalian cells yields 65000 Da and 50000 Da recombinant heparanase proteins. The 50000 Da enzyme represents an N-terminally processed enzyme, at least 100fold more active than the 65000 Da form

Nasser, N.J.; Nevo, E.; Shafat, I.; Ilan, N.; Vlodavsky, I.; Avivi, A. Adaptive evolution of heparanase in hypoxia-tolerant Spalax: gene cloning and identification of a unique splice variant (2005), Proc. Natl. Acad. Sci. USA, 102, 15161-15166.
Organisms: Nannospalax galili, Nannospalax judaei
Protein: hpa (Q333X5) [Nannospalax judaei]
Substrates and products: heparan sulfate proteoglycan + H2O -> heparan sulfate fragment + truncated heparan sulfate proteoglycan (heparanase results in release of low-molecular-weight-labeled degradation fragments. The degradation products of heparan sulfate are 5- to 6fold smaller than intact HS side chains) [Nannospalax judaei, Nannospalax galili]
Source tissue: brain [Nannospalax judaei, Nannospalax galili]; eye [Nannospalax judaei]; heart [Nannospalax judaei]; kidney [Nannospalax judaei, Nannospalax galili]; liver [Nannospalax judaei, Nannospalax galili]
Variants: a splice variant of the Spalax enzyme lacking 16 aa encoded by exon 7. This deletion results in a major defect in trafficking and processing of the heparanase protein, leading to a loss of its enzymatic activity [Nannospalax judaei]

Miao, H.Q.; Navarro, E.; Patel, S.; Sargent, D.; Koo, H.; Wan, H.; Plata, A.; Zhou, Q.; Ludwig, D.; Bohlen, P.; Kussie, P. Cloning, expression, and purification of mouse heparanase (2002), Protein Expr. Purif., 26, 425-431.
Organisms: Mus musculus
Substrates and products: heparan sulfate proteoglycan + H2O -> heparan sulfate fragment + truncated heparan sulfate proteoglycan
Inhibitors (-): heparin; laminarin sulfate (0.01 mM, complete inhibition); suramin
IC50: 0.00005 mM for laminarin sulfate; 0.001 mM for heparin; 0.05 mM for suramin
Source tissue: embryo
Subunits: heterodimer (1 * 50000 + 1 * 8000, non-covalently bound heterodimer of the 50000 Da protein (Lys150Ile535) and the 8000 Da peptide (Asp28Lys100), SDS-PAGE)
Molecular weight: 8000 Da (1 * 50000 + 1 * 8000, non-covalently bound heterodimer of the 50000 Da protein (Lys150Ile535) and the 8000 Da peptide (Asp28Lys100), SDS-PAGE); 50000 Da (1 * 50000 + 1 * 8000, non-covalently bound heterodimer of the 50000 Da protein (Lys150Ile535) and the 8000 Da peptide (Asp28Lys100), SDS-PAGE)
pH optimum: 5
pH range: 5-7.5 (pH 5.0: maximal activity, pH 7.5: almost 10-fold more enzyme is necessary to achieve activity comparable to pH 5. Little or no enzymatic activity is detected at pH 4.0 or pH 8.0)
Cloning: stably expressed in NS0 myeloma cells

Miles, J.R.; Vallet, J.L.; Freking, B.A.; Nonneman, D.J. Molecular cloning and characterisation of heparanase mRNA in the porcine placenta throughout gestation (2009), Reprod. Fertil. Dev., 21, 757-772.
Organisms: Sus scrofa
Source tissue: placenta (variant HPSE v1 and v2 mRNA are localised to the cuboidal trophoblast cells of the folded bilayer located nearest to the maternal endometrium. The enzyme likely plays a role in the development and modification of the pig placenta)
Names used: HPSE